RIPOR3 (Homo sapiens): relations recorded in Comparative Toxicogenomics Database

RIPOR3 is affected by 2,2',5,5'-tetrachlorobiphenyl [PMID 36804509]; 2,3,7,8-tetrachlorodibenzodioxine [PMID 22903824, 33387578]; 4,4'-sulfonyldiphenol [PMID 25912373]; Aflatoxin B2 alpha [PMID 30157460]; Lactic Acid [PMID 30851411]; Licochalcone B [PMID 33647349]; N(alpha)-methyl-L-tryptophan [PMID 31054353]; S-(1,2-dichlorovinyl)-L-cysteine [PMID 35811015]; aflatoxin B1 [PMID 27153756, 30157460]; aristolochic acid A [PMID 33212167]; atrazine [PMID 22378314, 25929836]; benzo[a]pyrene [PMID 22316170, 27901495]; benzo[a]pyrene diol epoxide I [PMID 20382639]; bisphenol A [PMID 25181051, 25912373, 29275510, 30245210, 31601247, 38074096]; boron molecular entity [PMID 30684454]; calcitriol [PMID 16002434, 26485663]; dexamethasone [PMID 25047013]; dioxygen [PMID 25596134]; leflunomide [PMID 28988120]; lipopolysaccharide [PMID 35811015]; methylmercury chloride [PMID 23179753, 28001369]; nickel atom [PMID 25583101]; niclosamide [PMID 28284560]; triclosan [PMID 30510588]; urethane [PMID 28818685].
RIPOR3 is affected by valproic acid [PMID 25979313, 29154799]; zoledronic acid [PMID 24714768].